4'-phosphopantetheine
Homo sapiens, Comparative Toxicogenomics Database, MeSH C003129

Effects on cell and tissue processes:
- [[Omeprazole results in increased susceptibility to Cisplatin] which affects coenzyme A metabolic process] which affects the abundance of 4'-phosphopantetheine, in A549 Cells (PMID 35447140)
- [[Omeprazole results in increased susceptibility to Cisplatin] which affects pantothenate metabolic process] which affects the abundance of 4'-phosphopantetheine, in A549 Cells (PMID 35447140)
